EZH2-mediated repression of GSK-3B and TP53 promotes Wnt/Beta-catenin signaling-dependent cell expansion in cervical carcinoma
EZH2-mediated repression of GSK-3β and TP53 promotes Wnt/β-catenin signaling-dependent cell expansion in cervical carcinoma. Qian Chen, et al. Oncotarget. 2016 Jun 14;7(24):36115-36129. PMC5094987, F7

EZH2 promotes cell proliferation and tumor formation in cervical cancer cells by activating the Wnt/β-catenin pathway and reveal a molecular mechanism by which EZH2 mediates the transcriptional repression of GSK-3β and TP53, which are inhibitors of the Wnt/β-catenin pathway

Text mining of the figure suggests these Homo sapiens genes: WNT1, APC, GSK3B, EZH2, TP53, SUZ12, CTNNB1, EED
Text mining of the figure suggests these Mus musculus genes: Wnt1, Apc, Gsk3b, Ezh2, Suz12, Ctnnb1, Eed, H3
